Reaction: NADH + H+ + 5alpha-Androstane-17beta-ol-3-one <-> NAD+ + 5alpha-Androstane-3alpha,17beta-diol (SABIO-RK)
MetaNetX Reaction: MNXR151834
Rhea Reaction: 42006

Comamonas testosteroni: 3alpha-hydroxysteroid dehydrogenase (B-specific) (EC 1.1.1.50).
  - NADH + 5alpha-Androstane-17beta-ol-3-one + H+ => NAD+ + 5alpha-Androstane-3alpha,17beta-diol; pH 7; Vmax 0.0008067 mol s^-1 g^-1, Km(5alpha-Androstane-17beta-ol-3-one) 1.61e-05 M, concentration(NADH) 0.0002 M
Comamonas testosteroni: 3alpha-hydroxysteroid dehydrogenase (B-specific) (EC 1.1.1.50), hsdA (P80702). Source: Functional expression, purification, and characterization of 3alpha-hydroxysteroid dehydrogenase/carbonyl reductase from Comamonas testosteroni (PMID 10833462).
  - 5alpha-Androstane-17beta-ol-3-one + H+ + NADH => NAD+ + 5alpha-Androstane-3alpha,17beta-diol; recombinant; pH 7; Km(5alpha-Androstane-17beta-ol-3-one) 2.23e-05 M, concentration(NADH) 0.0002 M, Vmax 0.001075 mol s^-1 g^-1
Homo sapiens: With NAD(+) or NADP(+) as acceptor (EC 1.1.1), DHRS9 (Q9BPW9). Source: Characterization of a novel type of human microsomal 3alpha -hydroxysteroid dehydrogenase: unique tissue distribution and catalytic properties (PMID 11294878).
  - 5alpha-Androstane-17beta-ol-3-one + NADH + H+ => NAD+ + 5alpha-Androstane-3alpha,17beta-diol; recombinant; pH 7.4, 37 °C; Km(NADH) 9e-06 ± 5e-07 M, concentration(5alpha-Androstane-17beta-ol-3-one) 2.5e-05 M, concentration(NADH) 1e-06 to 0.0002 M
  - 5alpha-Androstane-3alpha,17beta-diol + NAD+ => 5alpha-Androstane-17beta-ol-3-one + NADH + H+; recombinant; pH 7.4, 37 °C; Km(5alpha-Androstane-3alpha,17beta-diol) 7.5e-06 ± 4e-07 M, concentration(NAD+) 0.001 M, concentration(5alpha-Androstane-3alpha,17beta-diol) 5e-07 to 2.5e-05 M, Vmax 2.333e-07 ± 5e-09 mol s^-1 g^-1
  - NADH + 5alpha-Androstane-17beta-ol-3-one + H+ => 5alpha-Androstane-3alpha,17beta-diol + NAD+; recombinant; pH 7.4, 37 °C; concentration(NADH) 0.001 M, Km(5alpha-Androstane-17beta-ol-3-one) 1.2e-05 ± 4e-07 M, Vmax 5.167e-07 ± 8.333e-09 mol s^-1 g^-1, concentration(5alpha-Androstane-17beta-ol-3-one) 1e-07 to 1.75e-05 M
Homo sapiens: retinol dehydrogenase (EC 1.1.1.105), RDH16 (O75452). Source: cDNA cloning and characterization of a new human microsomal NAD+-dependent dehydrogenase that oxidizes all-trans-retinol and 3alpha-hydroxysteroids (PMID 9677409).
  - 5alpha-Androstane-3alpha,17beta-diol + NAD+ => 5alpha-Androstane-17beta-ol-3-one + H+ + NADH; tissue liver; rate law Michaelis-Menten; recombinant; pH 7.3, 37 °C; Vmax 1.15e-07 ± 8.333e-09 mol s^-1 g^-1, Km(5alpha-Androstane-3alpha,17beta-diol) 2.2e-07 ± 6e-08 M, concentration(5alpha-Androstane-3alpha,17beta-diol) 0 to 2.5e-06 M, concentration(NAD+) 0.001 M
  - NADH + 5alpha-Androstane-17beta-ol-3-one + H+ => NAD+ + 5alpha-Androstane-3alpha,17beta-diol; tissue liver; rate law Michaelis-Menten; recombinant; pH 7.3, 37 °C; Vmax 1.667e-07 ± 1.167e-08 mol s^-1 g^-1, concentration(NADH) 0.0005 M, concentration(5alpha-Androstane-17beta-ol-3-one) 0 to 4e-06 M, Km(5alpha-Androstane-17beta-ol-3-one) 8e-07 ± 1.7e-07 M
  - 5alpha-Androstane-17beta-ol-3-one + NADH + H+ => NAD+ + 5alpha-Androstane-3alpha,17beta-diol; tissue liver; rate law Michaelis-Menten; recombinant; pH 7.3, 37 °C; Vmax 1.667e-07 ± 1.167e-08 mol s^-1 g^-1, Km(NADH) 1e-07 ± 1e-08 M, concentration(5alpha-Androstane-17beta-ol-3-one) 1e-05 M, concentration(NADH) 0 to 1e-05 M
Homo sapiens: 3(or 17)beta-hydroxysteroid dehydrogenase (EC 1.1.1.51), HSD17B10 (Q99714). Source: Human brain short chain L-3-hydroxyacyl coenzyme A dehydrogenase is a single-domain multifunctional enzyme. Characterization of a novel 17beta-hydroxysteroid dehydrogenase (PMID 10329704).
  - NADH + H+ + 5alpha-Androstane-17beta-ol-3-one => NAD+ + 5alpha-Androstane-3alpha,17beta-diol; tissue brain
Mesocricetus auratus: carbonyl reductase (NADPH) (EC 1.1.1.184).
  - NADH + 5alpha-Androstane-17beta-ol-3-one + H+ => 5alpha-Androstane-3alpha,17beta-diol + NAD+; rate law Michaelis-Menten; recombinant; pH 7, 25 °C; concentration(NADH) 0.0001 M, Km(5alpha-Androstane-17beta-ol-3-one) 4e-06 M, Vmax 3.433e-05 katal g^-1, Vmax/Km(5alpha-Androstane-17beta-ol-3-one) 8.584 katal M^-1 g^-1
  - 5alpha-Androstane-17beta-ol-3-one + NADH + H+ => 5alpha-Androstane-3alpha,17beta-diol + NAD+; rate law Sequential Bi Bi; recombinant; pH 7, 25 °C; Kd(NADH) 1.8e-05 M, Vmax 4.933e-05 katal g^-1, Km(NADH) 3.5e-06 M, Km(5alpha-Androstane-17beta-ol-3-one) 3.4e-06 M, kcat 0.85 s^-1
  - NAD+ + 5alpha-Androstane-3alpha,17beta-diol => NADH + 5alpha-Androstane-17beta-ol-3-one + H+; rate law Sequential Bi Bi; recombinant; pH 7, 25 °C; kcat 1.28 s^-1, Km(NAD+) 3e-05 M, Vmax 3.267e-05 katal g^-1, Kd(NAD+) 2.8e-05 M, Km(5alpha-Androstane-3alpha,17beta-diol) 3.4e-06 M
Mesocricetus auratus: carbonyl reductase (NADPH) (EC 1.1.1.184), Q9Z245. Source: Enzymatic characteristics and subcellular distribution of a short-chain dehydrogenase/reductase family protein, P26h, in hamster testis and epididymis (PMID 11141073).
  - NAD+ + 5alpha-Androstane-3alpha,17beta-diol => NADH + 5alpha-Androstane-17beta-ol-3-one + H+; tissue testis; rate law Michaelis-Menten; recombinant; pH 7, 25 °C; Vmax 2.867e-05 katal g^-1, Vmax/Km(5alpha-Androstane-3alpha,17beta-diol) 5.667 katal M^-1 g^-1, Km(5alpha-Androstane-3alpha,17beta-diol) 5e-06 M, concentration(NAD+) 0.001 M
Mesocricetus auratus: 3alpha-hydroxysteroid dehydrogenase (A-specific) (EC 1.1.1.213). Source: Demonstration of 3 alpha(17 beta)-hydroxysteroid dehydrogenase distinct from 3 alpha-hydroxysteroid dehydrogenase in hamster liver (PMID 2317205).
  - NADH + 5alpha-Androstane-17beta-ol-3-one + H+ => 5alpha-Androstane-3alpha,17beta-diol + NAD+; tissue liver; rate law Michaelis-Menten; pH 7.5, 25 °C; concentration(5alpha-Androstane-17beta-ol-3-one) 1e-05 M, kcat 0.03333 s^-1, concentration(NADH) 0.0002 M
Pseudomonas sp.: 3alpha-hydroxysteroid dehydrogenase (B-specific) (EC 1.1.1.50).
  - H+ + 5alpha-Androstane-17beta-ol-3-one + NADH => NAD+ + 5alpha-Androstane-3alpha,17beta-diol; pH 7; Vmax 0.0007667 mol s^-1 g^-1, concentration(NADH) 0.0002 M, Km(5alpha-Androstane-17beta-ol-3-one) 1.9e-05 M